Curated model of A. baumannii ATCC 19606 (BioModels MODEL2406250008): Fatty acid degradation; rn01100 Metabolic pathways; rn01212 Fatty acid metabolism
Organism: Acinetobacter baumannii ATCC 19606 = CIP 70.34 = JCM 6841
1 reaction and 1 gene.

reaction | equation | compartment | EC | gene rule | PMID
hexanoyl-CoA:electron-transfer flavoprotein 2,3-oxidoreductase | FAD + Hexanoyl-CoA <=> FADH2 + trans-Hex-2-enoyl-CoA | cytoplasm | 1.3.3.6, 1.3.8.1, 1.3.8.7, 1.3.8.8, 1.3.99.- | PROKKA_02811 | -